Curated chemical-gene interactions, Comparative Toxicogenomics Database
Organism: organism not stated

Interactions in context:
- the compound binds to and results in decreased activity of ADORA2A protein (PMID 12834887, 15111244, 16780890)

Compound: 5-amino-7-(2-phenylethyl)-2-(2-furyl)pyrazolo(4,3-e)-1,2,4-triazolo(1,5-c)pyrimidine (MeSH C098657)
